MNXR107805: 4,5alpha-dihydrocortisone:NADP+ delta4-oxidoreductase

Reaction: H(+) (MNXM1) + cortisone (MNXM731048) + NADPH (MNXM738702) = 4,5alpha-dihydrocortisone (MNXM4354) + NADP(+) (MNXM5)
Mass and charge balanced.
Compounds:
- H(+) (MNXM1; mnx:PROTON), H, charge 1, SMILES [H+]
- cortisone (MNXM731048; chebi:16962), C21H28O5, charge 0, SMILES C[C@]12CCC(=O)C=C1CC[C@@H]1[C@@H]2C(=O)C[C@@]2(C)[C@H]1CC[C@]2(O)C(=O)CO
- NADPH (MNXM738702; chebi:57783), C21H26N7O17P3, charge -4, SMILES NC(=O)C1=CN([C@@H]2O[C@H](COP(=O)([O-])OP(=O)([O-])OC[C@H]3O[C@@H](N4C=NC5=C4N=CN=C5N)[C@H](OP(=O)([O-])[O-])[C@@H]3O)[C@@H](O)[C@H]2O)C=CC1
- 4,5alpha-dihydrocortisone (MNXM4354; chebi:16372), C21H30O5, charge 0, SMILES C[C@]12CCC(=O)C[C@@H]1CC[C@@H]1[C@@H]2C(=O)C[C@@]2(C)[C@H]1CC[C@]2(O)C(=O)CO
- NADP(+) (MNXM5; chebi:58349), C21H25N7O17P3, charge -3, SMILES NC(=O)C1=CC=C[N+]([C@@H]2O[C@H](COP(=O)([O-])OP(=O)([O-])OC[C@H]3O[C@@H](N4C=NC5=C4N=CN=C5N)[C@H](OP(=O)([O-])[O-])[C@@H]3O)[C@@H](O)[C@H]2O)=C1
EC numbers: 1.3.1.22 (3-oxo-5alpha-steroid 4-dehydrogenase (NADP(+))); 1.3.1.4 (Transferred entry: 1.3.1.22)

The same reaction in each source database:
- KEGG R02892 (4,5alpha-dihydrocortisone:NADP+ delta4-oxidoreductase): 4,5alpha-Dihydrocortisone + NADP+ <=> Cortisone + NADPH + H+
- MetaCyc CORTISONE-ALPHA-REDUCTASE-RXN (cortisone alpha-reductase; 4,5alpha-dihydrocortisone:NADP+ Delta4-oxidoreductase; Delta4-3-ketosteroid reductase (5alpha); Delta4-3-oxosteroid-5alpha-reductase; Delta4-5alpha-reductase; NADPH:Delta4-3-oxosteroid-5alpha-oxidoreductase; cortisone Delta4-5alpha-reductase; microsomal steroid reductase (5alpha)): 4,5alpha-dihydrocortisone + NADP+ <= cortisone + NADPH + H+
- ModelSEED rxn02069 (4,5alpha-dihydrocortisone:NADP+ delta4-oxidoreductase; NADPH:delta4-3-oxosteroid-5alpha-oxidoreductase; R02892; cortisone alpha-reductase; cortisone delta4-5alpha-reductase; delta4-3-ketosteroid reductase (5alpha); delta4-3-oxosteroid-5alpha-reductase; delta4-5alpha-reductase; microsomal steroid reductase (5alpha)): NADP + 4,5alpha-Dihydrocortisone = NADPH + H+ + Cortisone
